MNXR130610: glucuronosyltransferase

Reaction: UDP + 3alpha,5beta-Tetrahydroaldosterone beta-D-glucuronide = UDP-alpha-D-glucuronate + Tetrahydroaldosterone
Not balanced or not checked.
EC numbers: 2.4.1.17 (glucuronosyltransferase)

The same reaction in each source database:
- SABIO-RK 11576: UDPglucuronate + 3alpha,5beta-Tetrahydroaldosterone = UDP + 3alpha,5beta-Tetrahydroaldosterone beta-D-glucuronide
